Glycan: (Gal)6 (Glc)1 (GlcNAc)6 (Man)3
KEGG glycan G05943

[Properties]
* Mass: 2858.6
* Composition: (Gal)6 (Glc)1 (GlcNAc)6 (Man)3

[Cross-references]
* CCSD
* GlyTouCan: G00607ZR
* JCGGDB: JCGG-STR012044
